MNXR134546: 5-Chloro-1,2,4-trihydroxybenzene chloride-lyase

Reaction: Hydroxybenzoquinone (MNXM1364739) = 5-Chloro-1,2,4-trihydroxybenzene (MNXM5011)
Not balanced or not checked.
EC numbers: 4.5.1.-

The same reaction in each source database:
- ModelSEED rxn03689 (5-Chloro-1,2,4-trihydroxybenzene chloride-lyase): 5-Chloro-1,2,4-trihydroxybenzene = Hydroxybenzoquinone
